Target: GPN2
Organism: Homo sapiens
Identifier: Q9H9Y4
Protein name: GPN-loop GTPase 2

Regulation collected from pathway and interaction resources:
1. Binding partners, no direction known: GPN1 [HINT, HuRI, IntAct; PMID 32985767, 33961781, 32296183]; RPAP1 [BioGRID, HINT; PMID 29661922, 33961781]

Intercellular roles and location: intracellular